Regulatory network of UBAP2L in gastric cancer
UBAP2L promotes gastric cancer metastasis by activating NF-κB through PI3K/AKT pathway. Ou Li, et al. Cell Death Discov. 2022;8:123. PMC8933503, F7

Aberrant expression of UBAP2L activates p65 through PI3K/AKT/SP1 axis. The increase of p65 nuclear translocation promotes the migration and invasion abilities of GC cells and influences the expression of EMT markers.

Possible Homo sapiens genes, matched automatically to the figure's text: PIK3CA, PIK3CB, PIK3CD, PIK3CG, PIK3R3, PIK3R4, PIK3R5, PIK3R6, PIK3R1, PIK3R2, AKT1, AKT2, AKT3, SP1, PSG1, DAND5, UBAP2L, RELA, SYT1, GORASP1, WNK1, NFKB1, ITK, SLC22A3
